LEPREL1: innate immunity interactions
Curated in InnateDB. Organism: Homo sapiens.

ZNF219 interacts with LEPREL1 (physical association). anti tag coimmunoprecipitation, epithelial cell, embryonic kidney cell line, PMID 26186194